A biosynthetic gene cluster
Organism: Pedobacter cryoconitis strain PAMC 27485 (NCBI taxon 188932)
Biosynthetic class: NRPS, Type I (thioesterases crpC)
Locus: CP014504.1, positions 2469999-2492245. Evidence linking the locus to the compound: Knock-out studies [doi:10.1038/s41598-025-03955-z]; Correlation of genomic and metabolomic data [doi:10.1038/s41598-025-03955-z]
Annotation: completeness unknown, quality questionable.

References: doi:10.1038/s41598-025-03955-z

This cluster makes cryopeptin A, cryopeptin B, cryopeptin C, cryopeptin D and 10 more (MIBiG BGC0003377).

Compounds
- cryopeptin A: C33H50N8O7, 670.3802 Da; SMILES CC(N[C@@H](CC1=CC=CC=C1)C(N/C(C(N[C@@H](CCCNC(N)=N)C(N/C(C(N[C@H](C(O)=O)CC(C)C)=O)=C(C)\C)=O)=O)=C(C)/C)=O)=O; structure evidence: NMR [doi:10.1038/s41598-025-03955-z]; Mass spectrometry [doi:10.1038/s41598-025-03955-z]; Other (Partial synthesis) [doi:10.1038/s41598-025-03955-z]
- cryopeptin B: C34H52N8O7, 684.3959 Da; SMILES O=C(N[C@@H](CC1=CC=CC=C1)C(N/C(C(N[C@@H](CCCNC(N)=N)C(N/C(C(N[C@H](C(O)=O)CC(C)C)=O)=C(C)\C)=O)=O)=C(C)/C)=O)CC; structure evidence: NMR [doi:10.1038/s41598-025-03955-z]; Mass spectrometry [doi:10.1038/s41598-025-03955-z]
- cryopeptin C: C35H54N8O7, 698.4115 Da; SMILES O=C(N[C@@H](CC1=CC=CC=C1)C(N/C(C(N[C@@H](CCCNC(N)=N)C(N/C(C(N[C@H](C(O)=O)CC(C)C)=O)=C(C)\C)=O)=O)=C(C)/C)=O)C(C)C; structure evidence: NMR [doi:10.1038/s41598-025-03955-z]; Mass spectrometry [doi:10.1038/s41598-025-03955-z]
- cryopeptin D: C36H56N8O7, 712.4272 Da; SMILES O=C(N[C@@H](CC1=CC=CC=C1)C(N/C(C(N[C@@H](CCCNC(N)=N)C(N/C(C(N[C@H](C(O)=O)CC(C)C)=O)=C(C)\C)=O)=O)=C(C)/C)=O)[C@@H](C)CC; bioactivity: Antibiotic (antibacterial), Antifungal, Enzyme inhibition; structure evidence: NMR [doi:10.1038/s41598-025-03955-z]; Mass spectrometry [doi:10.1038/s41598-025-03955-z]
- cryopeptin E: C36H57N8O7, 712.4272 Da; SMILES O=C(N[C@@H](CC1=CC=CC=C1)C(N/C(C(N[C@@H](CCCNC(N)=N)C(N/C(C(N[C@H](C(O)=O)CC(C)C)=O)=C(C)\C)=O)=O)=C(C)/C)=O)CC(C)C; bioactivity: Antibiotic (antibacterial), Antifungal, Enzyme inhibition; structure evidence: NMR [doi:10.1038/s41598-025-03955-z]; Mass spectrometry [doi:10.1038/s41598-025-03955-z]
- cryopeptin F: C37H58N8O7, 726.4428 Da; SMILES O=C(N[C@@H](CC1=CC=CC=C1)C(N/C(C(N[C@@H](CCCNC(N)=N)C(N/C(C(N[C@H](C(O)=O)CC(C)C)=O)=C(C)\C)=O)=O)=C(C)/C)=O)CCCCC; structure evidence: NMR [doi:10.1038/s41598-025-03955-z]; Mass spectrometry [doi:10.1038/s41598-025-03955-z]
- cryopeptin G: C38H60N8O7, 740.4585 Da; SMILES O=C(N[C@@H](CC1=CC=CC=C1)C(N/C(C(N[C@@H](CCCNC(N)=N)C(N/C(C(N[C@H](C(O)=O)CC(C)C)=O)=C(C)\C)=O)=O)=C(C)/C)=O)CCCC(C)C; structure evidence: NMR [doi:10.1038/s41598-025-03955-z]; Mass spectrometry [doi:10.1038/s41598-025-03955-z]
- cryopeptin H: C38H60N8O7, 740.4585 Da; SMILES O=C(N[C@@H](CC1=CC=CC=C1)C(N/C(C(N[C@@H](CCCNC(N)=N)C(N/C(C(N[C@H](C(O)=O)CC(C)C)=O)=C(C)\C)=O)=O)=C(C)/C)=O)CC[C@@H](C)CC; structure evidence: NMR [doi:10.1038/s41598-025-03955-z]; Mass spectrometry [doi:10.1038/s41598-025-03955-z]
- cryopeptin I: C39H62N8O7, 754.4741 Da; SMILES O=C(N[C@@H](CC1=CC=CC=C1)C(N/C(C(N[C@@H](CCCNC(N)=N)C(N/C(C(N[C@H](C(O)=O)CC(C)C)=O)=C(C)\C)=O)=O)=C(C)/C)=O)CCCCCCC; structure evidence: NMR [doi:10.1038/s41598-025-03955-z]; Mass spectrometry [doi:10.1038/s41598-025-03955-z]
- cryopeptin J: C39H62N8O7, 754.4741 Da; SMILES O=C(N[C@@H](CC1=CC=CC=C1)C(N/C(C(N[C@@H](CCCNC(N)=N)C(N/C(C(N[C@H](C(O)=O)CC(C)C)=O)=C(C)\C)=O)=O)=C(C)/C)=O)CCCCC(C)C; structure evidence: Mass spectrometry [doi:10.1038/s41598-025-03955-z]
- cryopeptin K: C47H75N13O9, 965.5811 Da; SMILES O=C(N[C@@H](CC1=CC=CC=C1)C(N/C(C(N[C@@H](CCCNC(N)=N)C(N/C(C(N[C@@H](CCCNC(N)=N)C(N/C(C(N[C@H](C(O)=O)CC(C)C)=O)=C(C)\C)=O)=O)=C(C)/C)=O)=O)=C(C)/C)=O)[C@@H](C)CC; structure evidence: NMR [doi:10.1038/s41598-025-03955-z]; Mass spectrometry [doi:10.1038/s41598-025-03955-z]; MS/MS [doi:10.1038/s41598-025-03955-z]
- cryopeptin L: C47H75N13O9, 965.5811 Da; SMILES O=C(N[C@@H](CC1=CC=CC=C1)C(N/C(C(N[C@@H](CCCNC(N)=N)C(N/C(C(N[C@@H](CCCNC(N)=N)C(N/C(C(N[C@H](C(O)=O)CC(C)C)=O)=C(C)\C)=O)=O)=C(C)/C)=O)=O)=C(C)/C)=O)CC(C)C; structure evidence: NMR [doi:10.1038/s41598-025-03955-z]; Mass spectrometry [doi:10.1038/s41598-025-03955-z]
- cryopeptin M: C48H77N13O9, 979.5967 Da; SMILES O=C(N[C@@H](CC1=CC=CC=C1)C(N/C(C(N[C@@H](CCCNC(N)=N)C(N/C(C(N[C@@H](CCCNC(N)=N)C(N/C(C(N[C@H](C(O)=O)CC(C)C)=O)=C(C)\C)=O)=O)=C(C)/C)=O)=O)=C(C)/C)=O)CCCCC; structure evidence: NMR [doi:10.1038/s41598-025-03955-z]; Mass spectrometry [doi:10.1038/s41598-025-03955-z]
- cryopeptin N: C49H79N13O9, 995.6124 Da; SMILES O=C(N[C@@H](CC1=CC=CC=C1)C(N/C(C(N[C@@H](CCCNC(N)=N)C(N/C(C(N[C@@H](CCCNC(N)=N)C(N/C(C(N[C@H](C(O)=O)CC(C)C)=O)=C(C)\C)=O)=O)=C(C)/C)=O)=O)=C(C)/C)=O)CCCC(C)C; structure evidence: NMR [doi:10.1038/s41598-025-03955-z]; Mass spectrometry [doi:10.1038/s41598-025-03955-z]